# ML240
Type: chemical
Organism: Homo sapiens
Identifier: CHEBI:143014

Targets:
ML240 (chemical) down-regulates the activity of VCP by chemical inhibition. PMID 23316025